Organism: Clostridium acetobutylicum (strain ATCC 824 / DSM 792 / JCM 1419 / IAM 19013 / LMG 5710 / NBRC 13948 / NRRL B-527 / VKM B-1787 / 2291 / W)

Sub-pathway: D-alanine from L-alanine
Step 1 of 1: Alanine racemase 1, gene alr1 (CA_C0492), UniProt Q97LR2, EC 5.1.1.1
  L-alanine = D-alanine [RHEA:20249]
  Cofactors: pyridoxal 5'-phosphate
  Evidence for the pathway: by sequence model
Step 1 of 1: Alanine racemase 2, gene alr2 (CA_C3331), UniProt Q97DY9, EC 5.1.1.1
  L-alanine = D-alanine [RHEA:20249]
  Cofactors: pyridoxal 5'-phosphate
  Evidence for the pathway: by sequence model

Pathway: D-alanine biosynthesis (amino-acid biosynthesis) in Clostridium acetobutylicum (strain ATCC 824 / DSM 792 / JCM 1419 / IAM 19013 / LMG 5710 / NBRC 13948 / NRRL B-527 / VKM B-1787 / 2291 / W).
